EC 3.1.99.B2: XPF endonuclease (BRENDA)

Protein:
- APE_1436.1 (Q9YC15); Aeropyrum pernix [Lally 2004, Newman 2005]
- xpf (Q7LXL5); Saccharolobus solfataricus, Saccharolobus solfataricus P2 [Roberts 2005a, Roberts 2003, Roberts 2005b]

Substrates and products:
- Sulfolobus XPF is only active in the presence of the sliding clamp PCNA (Proliferating-Cell-Nuclear-Antigen), which is a heterotrimer in this organism. Interactions with two of the three subunits of PCNA are mediated via a C-terminal interaction motif. The PCNA-XPF complex acts as a structure-specific nuclease on a range of DNA flap, bubble and junction substrates. The best substrate is a 3' flap structure, which is cut too quickly to allow accurate determination of the reaction rate using manual sampling methods. This rate is estimated as 6.8 per. The splayed duplex is cleaved at a rate of 0.60 per min, at least 10fold more slowly than the 3' flap substrate, and the fixed four-way junction is cut with a rate of 0.057 per min, 10-fold more slowly than the splayed duplex and 100fold more slowly than the flap substrate. As the four-way junction is cut in all four arms, the true rate of cleavage of this substrate is probably fourfold faster; Saccharolobus solfataricus, Saccharolobus solfataricus P2 [Roberts 2003]
- importance of the downstream duplex in directing the endonuclease activity; Saccharolobus solfataricus, Saccharolobus solfataricus P2 [Roberts 2005b]
- the best substrate is a 3' flap followed by a nicked duplex, nicked three-way junctions, and nicked fourway junctions. The efficient cleavage of a nicked duplex substrate demonstrates that no single-stranded flap is required, rather a discontinuity in the DNA duplex is enough to promote the nuclease activity; Saccharolobus solfataricus, Saccharolobus solfataricus P2 [Roberts 2005a]

Activators (+):
- proliferating-cell-nuclear-antigen (Sulfolobus XPF is only active in the presence of the sliding clamp PCNA (Proliferating-Cell-Nuclear-Antigen), which is a heterotrimer in this organism. Interactions with two of the three subunits of PCNA are mediated via a C-terminal interaction motif. The PCNA-XPF complex acts as a structure-specificnuclease on a range of DNA flap, bubble and junction substrates); Saccharolobus solfataricus [Roberts 2003]

kcat:
- catalytic rate constants for wild-type enzyme and selected mutants, in the presence of PCNA (proliferating-cell-nuclear-antigen), towards a splayed duplex and a 3' flap substrate; Aeropyrum pernix [Newman 2005]
- the best substrate is a 3' flap structure, which is cut too quickly to allow accurate determination of the reaction rate using manual sampling methods. This rate is estimated as 6.8 per min. The splayed duplex is cleaved at a rate of 0.60 per min, at least 10-fold more slowly than the 3' flap substrate, and the fixed four-way junction is cut with a rate of 0.057 per min, 10fold more slowly than the splayed duplex and 100fold more slowly than the flap substrate. As the four-way junction is cut in all four arms, the true rate of cleavage of this substrate is probably fourfold faster; Saccharolobus solfataricus [Roberts 2003]

Subunits:
- homodimer; Aeropyrum pernix [Newman 2005]

pH optimum:
- 7.6 (assay at); Saccharolobus solfataricus [Roberts 2005a, Roberts 2003]

Temperature optimum:
- 55 °C (assay at); Saccharolobus solfataricus [Roberts 2005a, Roberts 2003]

Crystal structure:
- crystal structure of the homodimeric enzyme alone and bound to 15-mer dsDNA; Aeropyrum pernix [Newman 2005]
- three different crystal forms of the enzyme are grown in trigonal, monoclinic and triclinic systems. The trigonal crystals diffract to 2.8 A and are grown in the presence of double-stranded DNA. Monoclinic crystals are grown without DNA and diffract to 3.2 A; Aeropyrum pernix [Lally 2004]

Cloning:
- expression in Escherichia coli; Aeropyrum pernix [Lally 2004]

Names used:
- SsoXPF; Saccharolobus solfataricus [Roberts 2005b]
- xeroderma pigmentosum group F endonuclease; Aeropyrum pernix [Lally 2004]
- XPF endonuclease; Saccharolobus solfataricus [Roberts 2005a]
- XPF repair endonuclease; Saccharolobus solfataricus [Roberts 2003]

References:
[Lally 2004] Lally, J.; Newman, M.; Murray-Rust, J.; Fadden, A.; Kawarabayasi, Y.; McDonald, N. Crystallization of the xeroderma pigmentosum group F endonuclease from Aeropyrum pernix (2004), Acta Crystallogr. Sect. D, 60, 1658-1661.
[Newman 2005] Newman, M.; Murray-Rust, J.; Lally, J.; Rudolf, J.; Fadden, A.; Knowles, P.P.; White, M.F.; McDonald, N.Q. Structure of an XPF endonuclease with and without DNA suggests a model for substrate recognition (2005), EMBO J., 24, 895-905.
[Roberts 2005a] Roberts, J.A.; White, M.F. An archaeal endonuclease displays key properties of both eukaryal XPF-ERCC1 and Mus81 (2005), J. Biol. Chem., 280, 5924-5928.
[Roberts 2003] Roberts, J.A.; Bell, S.D.;, White, M.F. An archaeal XPF repair endonuclease dependent on a heterotrimeric PCNA (2003), Mol. Microbiol., 48, 361-371.
[Roberts 2005b] Roberts, J.A.; White, M.F. DNA end-directed and processive nuclease activities of the archaeal XPF enzyme (2005), Nucleic Acids Res., 33, 6662-6670.